Ligand: [125I]CCL7 (human)
Type: peptide

Targets:
- CCR1 [CCR1] (agonist, full agonist; pKd 9.2; human; PMID 7545673)
- CCR2 [CCR2] (agonist; human)
- CCR3 [CCR3] (agonist; human)